aminopropanol phosphate biosynthesis I

Organisms with evidence: Pseudomonas denitrificans, Salmonella enterica enterica serovar Typhimurium
Source: MetaCyc
The source copy stores no step order; order and directions below are inferred from shared metabolites.

Identifier: PWY-5443
Synonyms: aminopropanol phosphate biosynthesis I,1-amino-propan-2-yl phosphate biosynthesis from threonine; (R)-1-amino-2-propanol O-2-phosphate biosynthesis
Pathway class: Aminopropanol Phosphate Biosynthesis
Expected taxonomic range: Archaea; Bacteria
Key reactions: L-threonine kinase
References: PMID 9446573, 4577583, 359547, 18308727, 1551838, 13416277

Summary:
The biosynthesis of adenosylcobinamide from adenosylcobyrate requires the attachment of an aminopropanol group to the propionate side chain of the corrin ring. Isotope studies with cultures of microorganisms that biosynthesize vitamin B12 have clearly shown that the amino group and carbon chain of this part of cobalamin are both derived from L-threonine [PMID 13416277].

Initial work suggested that (R)-1-aminopropan-2-ol might be formed from L-threonine by sequential action of two separate enzymes, namely EC 1.1.1.103, L-threonine 3-dehydrogenase and EC 1.1.1.75, (R)-aminopropanol dehydrogenase [PMID 4577583] (see aminopropanol phosphate biosynthesis II). These two enzymes have been purified from Escherichia coli K-12 and were shown to catalyze the proposed reactions in vitro [PMID 359547]. At the time it was proposed that (R)-1-aminopropan-2-ol is the substrate for the CbiB enzyme, originally proposed to convert adenosylcobyrate to adenosylcobinamide [PMID 9446573].

Suprisingly, a few years later a Salmonella enterica enterica serovar Typhimurium mutant blocked in (R)-1-aminopropan-2-ol biosynthesis was found to be not defective in either of these two enzymes. Furthermore, the researchers could demonstrate that blocking the two enzymes does not effect B12 biosynthesis in this organism [PMID 1551838]. The mutation responsible for the phenotype was eventually traced to EC 4.1.1.81, threonine-phosphate decarboxylase ( cobD). This enzyme does not accept L-threonine as a substrate, and is specific to L-threonine 3-O-phosphate. The authors suggested that the product of this reaction, (R)-1-amino-2-propanol O-2-phosphate, is the actual substrate for the CbiB enzyme, originally proposed to convert adenosylcobyrate to adenosylcobinamide [PMID 9446573].

The evidence for this proposed pathway was strengthened by the discovery of EC 2.7.1.177, L-threonine kinase ( pduX) in Salmonella enterica enterica serovar Typhimurium. This enzyme generates L-threonine 3-O-phosphate from L-threonine [PMID 18308727]. Growth studies showed that pduX mutants were impaired for the synthesis of adenosylcobalamin de novo and from cobyrate, but not from cobinamide [PMID 18308727].

It should be noted that homologs of pduX were only found in some proteobacteria, actinobacteria, and firmicutes. It is still not clear whether a different enzyme catalyzes the phosphorylation of L-threonine in other cobalamin-producing bacteria, or whether other pathway variants exist for aminopropanol phosphate biosynthesis in those organisms.

Reaction steps:
1. L-threonine + ATP => L-threonine 3-O-phosphate + ADP + H+ (EC 2.7.1.177; RXN-8626)
   enzyme: L-threonine kinase [Salmonella enterica], encoded by pduX (STM2058)
   enzyme: L-threonine kinase [Methanosarcina mazei], encoded by MmCobD (Q8PVB1)
   enzyme: L-threonine kinase [Cereibacter sphaeroides], encoded by bluE (Q3IZR9)
2. L-threonine 3-O-phosphate + H+ => (R)-1-amino-2-propanol O-2-phosphate + CO2 (EC 4.1.1.81; 4.1.1.81-RXN)
   enzyme: L-threonine-O-3-phosphate decarboxylase [Salmonella enterica], encoded by cobD (STM0644); cofactors: pyridoxal 5'-phosphate
   enzyme: threonine-phosphate decarboxylase [Pseudomonas denitrificans], encoded by cobC (P21633)
   enzyme: threonine-phosphate decarboxylase [Methanosarcina mazei], encoded by MmCobD (Q8PVB1)

Genes (5): pduX, MmCobD, bluE, cobD, cobC
